Drug: Azidocillin (INN)
KEGG drug D07235

Properties
  Formula: C16H17N5O4S
  Exact mass: 375.1001
  Mol weight: 375.40

Efficacy
  Antibacterial, Cell wall biosynthesis inhibitor

Targets
  penicillin binding protein

Pathways of the targets
  Peptidoglycan biosynthesis (ko00550)

Class
  Antibacterial
  DG01710  beta-Lactam antibiotic
  DG01713  Penicillin skeleton group
  DG01480  Penicillin
  DG01778  beta-Lactamase sensitive penicillin

Classification
  Anatomical Therapeutic Chemical (ATC) classification > J ANTIINFECTIVES FOR SYSTEMIC USE > J01 ANTIBACTERIALS FOR SYSTEMIC USE > J01C BETA-LACTAM ANTIBACTERIALS, PENICILLINS > J01CE Beta-lactamase sensitive penicillins > J01CE04 Azidocillin
  Drug groups > Antibacterial > DG01710  beta-Lactam antibiotic > DG01713  Penicillin skeleton group > DG01480  Penicillin > DG00537  Azidocillin
  Drug groups > Antibacterial > DG01778  beta-Lactamase sensitive penicillin > DG00537  Azidocillin
  Antimicrobials > Antibacterials > Cell wall biosynthesis inhibitor, beta-lactam > beta-Lactamase sensitive penicillin

Comment
  ATC code: J01CE04
  Chemical structure group: DG00537

Cross-references
  CAS: 17243-38-8
  PubChem: 51091573
  LigandBox: D07235
  NIKKAJI: J9.086G
